MNXR155837: D leucine transport via ABC system periplasm

Reaction: D Leucine (MNXM1093272) [side 1] + H(+) (MNXM1) [side 1] + ADP (MNXM40333) [side 1] + phosphate (MNXM9) [side 1] = D Leucine (MNXM1093272) [side 2] + ATP (MNXM3) [side 1] + H2O (WATER) [side 1]
Mass and charge balanced. Transport between compartments.
Compounds:
- D Leucine (MNXM1093272; biggM:leu__D)
- H(+) (MNXM1; mnx:PROTON), H, charge 1, SMILES [H+]
- ADP (MNXM40333; chebi:456216), C10H12N5O10P2, charge -3, SMILES NC1=NC=NC2=C1N=CN2[C@@H]1O[C@H](COP(=O)([O-])OP(=O)([O-])[O-])[C@@H](O)[C@H]1O
- phosphate (MNXM9; chebi:43474), HO4P, charge -2, SMILES [H]OP(=O)([O-])[O-]
- ATP (MNXM3; chebi:30616), C10H12N5O13P3, charge -4, SMILES NC1=NC=NC2=C1N=CN2[C@@H]1O[C@H](COP(=O)([O-])OP(=O)([O-])OP(=O)([O-])[O-])[C@@H](O)[C@H]1O
- H2O (WATER; mnx:WATER), H2O, charge 0, SMILES [H]O[H]

The same reaction in each source database:
- BiGG DLEUabcpp (D leucine transport via ABC system periplasm): ADP C10H12N5O10P2 [cytosol] + H+ [cytosol] + Phosphate [cytosol] + D Leucine [cytosol] = ATP C10H12N5O13P3 [cytosol] + H2O H2O [cytosol] + D Leucine [periplasm]
